Ortholog: LPPG:FO 2-phospho-L-lactate transferase
KEGG ortholog K11212
Symbol: cofD
EC: 2.7.8.28

[Reactions catalysed]
* 7,8-Didemethyl-8-hydroxy-5-deazariboflavin + (2S)-Lactyl-2-diphospho-5'-guanosine <=> Coenzyme F420-0 + GMP (R09398)
* Enolpyruvoyl-2-diphospho-5'-guanosine + 7,8-Didemethyl-8-hydroxy-5-deazariboflavin <=> GMP + Dehydro coenzyme F420-0 (R12648)

[Pathways]
* Methane metabolism (map00680)
* Metabolic pathways (map01100)
* Microbial metabolism in diverse environments (map01120)
* Biosynthesis of cofactors (map01240)

[Modules]
* F420 biosynthesis, archaea (M00378)

[Functional classification]
* Enzymes > 2. Transferases > 2.7  Transferring phosphorus-containing groups > 2.7.8  Transferases for other substituted phosphate groups > 2.7.8.28  2-phospho-L-lactate transferase

[Genes in model organisms]
* Mycobacterium tuberculosis H37Rv: fbiA

[Cross-references]
* COG: COG0391
* GO: 0043743

[References]
* Graupner M et al. Characterization of the 2-phospho-L-lactate transferase enzyme involved in coenzyme F(420) biosynthesis in Methanococcus jannaschii. Biochemistry 41:3754-61 (2002) doi:10.1021/bi011937v
